Compound: Lentinan
KEGG compound C13156

Properties:
Formula: (C42H70O35)n

Comment:
Same as: D01695

Cross-references:
CAS: 37339-90-5
PubChem: 585220
ChEBI: 31770
NIKKAJI: J365.171A
